Possible Homo sapiens genes, matched automatically to the figure's text: EGF, TRAF2, LRP5, EGFR, CTNNB1, MTOR, BID, HMGB1, BECN1, BAD, XIAP, ATG12, ATG5, PTEN, CASP8, CASP9, CASP3, CASP6, PCNA, GSK3B, CASP7, JAK2, CDK6, CDK4, CDK2, STAT3, LEF1, MMP9, MMP2

Caption: Anticancer mechanisms of matrine. For tumor cells, matrine can induce caspase-mediated exogenous apoptosis by activating Fas/Fas-L and TRAIL. Matrine can also induce mitochondrial damage by promoting the proapoptotic genes Bax, Bid, Bad, Bim, and downregulating the apoptosis-inhibiting genes Bcl-2, Mcl-1, Bcl-XL, and release Cyt-C and AIF to promote endogenous Apoptosis. Matrine can inhibit tumor cell proliferation through the GP130/JAK/STAT pathway, and can also induce apoptosis and inhibit proliferation by downregulating the expression of survivin through wnt/β-catenin and LEF1/TCF1. Matrine can inhibit insulin-like growth factor (IGF1) and GF and then affect the expression of phosphatidylinositol 3-kinase (PI3k)/AKT, nuclear factor κB (NF-κB) signaling pathway, and p53, thereby promoting tumor cell apoptosis, inhibiting proliferation and invasion. Matrine can also induce autophagy through PI3K/AKT/mTOR signaling pathway, causing autophagy related cell death and inhibiting the expression of EGF and vascular endothelial growth factor (VEGF). Matrine can also upregulate E-cadherin, downregulate MMP2, MMP9, and vimentin to inhibit invadopodia, slug, and snail, so as to inhibit epithelial-mesenchymal transition (EMT) and prevent tumor cell invasion. In addition, matrine can also promote the expression of NKG2DL in tumor cells to promote the recognition and killing of NK cells to tumor cells.
Paper: Matrine: A Promising Natural Product With Various Pharmacological Activities. Hong Zhang, et al. Front Pharmacol. 2020;11:588. PMC7232545, F1
Pathway figure: Anticancer mechanisms of matrine
